MNXR193879: ABC-type glutathione-S-conjugate transporter

Reaction: arsenic trypanothione (MNXM1132887) [side 1] + H(+) (MNXM1) [side 2] + ADP (MNXM40333) [side 2] + phosphate (MNXM9) [side 2] = arsenic trypanothione (MNXM1132887) [side 2] + ATP (MNXM3) [side 2] + H2O (WATER) [side 2]
Mass and charge balanced. Transport between compartments.
Compounds:
- arsenic trypanothione (MNXM1132887; metacycM:CPD-24388), C27H49AsN9O11S2, charge 1, SMILES [NH3+][C@@H](CCC(=O)N[C@H]1CS[As](O)SC[C@H](NC(=O)CC[C@H]([NH3+])C(=O)[O-])C(=O)NCC(=O)NCCC[NH2+]CCCCNC(=O)CNC1=O)C(=O)[O-]
- H(+) (MNXM1; mnx:PROTON), H, charge 1, SMILES [H+]
- ADP (MNXM40333; chebi:456216), C10H12N5O10P2, charge -3, SMILES NC1=NC=NC2=C1N=CN2[C@@H]1O[C@H](COP(=O)([O-])OP(=O)([O-])[O-])[C@@H](O)[C@H]1O
- phosphate (MNXM9; chebi:43474), HO4P, charge -2, SMILES [H]OP(=O)([O-])[O-]
- ATP (MNXM3; chebi:30616), C10H12N5O13P3, charge -4, SMILES NC1=NC=NC2=C1N=CN2[C@@H]1O[C@H](COP(=O)([O-])OP(=O)([O-])OP(=O)([O-])[O-])[C@@H](O)[C@H]1O
- H2O (WATER; mnx:WATER), H2O, charge 0, SMILES [H]O[H]
EC numbers: 7.6.2.3 (ABC-type glutathione-S-conjugate transporter)

The same reaction in each source database:
- MetaCyc RXN-22396: ATP [inside] + arsenic trypanothione [inside] + H2O [inside] => ADP [inside] + arsenic trypanothione [outside] + phosphate [inside] + H+ [inside]
